CARNS1 (Homo sapiens): relations recorded in PathBank
Pathway Commons derived these pairs by rule from the database's reactions. Any PMIDs belong to those reactions, and may not test the pair.

CARNS1 catalyses a step that follows the step catalysed by GAD1 [PMID 10673368, 20097752]; UPB1 [PMID 11508704, 15385443, 20097752].